MNXR195916: R06492

Reaction: dTDP-L-oleandrose + Avermectin B2b aglycone = Avermectin B2b monosaccharide + dTDP + 3 H(+)
Mass and charge balanced.
Compounds:
- dTDP-L-oleandrose (MNXM1082; chebi:29732), C17H28N2O14P2, charge 0, SMILES CO[C@H]1C[C@@H](OP(=O)(O)OP(=O)(O)OC[C@H]2O[C@@H](N3C=C(C)C(=O)NC3=O)C[C@@H]2O)O[C@@H](C)[C@@H]1O
- Avermectin B2b aglycone (MNXM5629; chebi:29544), C33H48O9, charge 0, SMILES CC1=C[C@H]2C(=O)O[C@H]3C[C@@H](C/C=C(\C)[C@@H](O)[C@@H](C)/C=C/C=C4\CO[C@H]([C@@H]1O)[C@@]42O)O[C@]1(C3)C[C@H](O)[C@H](C)[C@@H](C(C)C)O1
- Avermectin B2b monosaccharide (MNXM1370817; seedM:cpd08754), C40H60O12, charge 0, SMILES CO[C@H]1C[C@H](O[C@@H]2/C(C)=C/C[C@@H]3C[C@@H](C[C@]4(C[C@H](O)[C@H](C)[C@@H](C(C)C)O4)O3)OC(=O)[C@@H]3C=C(C)[C@@H](O)[C@H]4OC/C(=C/C=C/[C@@H]2C)[C@]43O)O[C@@H](C)[C@@H]1O
- dTDP (MNXM152; chebi:58369), C10H13N2O11P2, charge -3, SMILES CC1=CN([C@H]2C[C@H](O)[C@@H](COP(=O)([O-])OP(=O)([O-])[O-])O2)C(=O)NC1=O
- H(+) (MNXM1; mnx:PROTON), H, charge 1, SMILES [H+]
EC numbers: 2.4.1.-

The same reaction in each source database:
- ModelSEED rxn04353 (R06492): dTDP-L-oleandrose + Avermectin B2b aglycone = dTDP + Avermectin B2b monosaccharide
